The Plant Photosystem I Supercomplex (PSI) Family (TC 5.B.4)

Transporter Classification Database family. Class 5: Transmembrane Electron Carriers; subclass 5.B: Transmembrane 1-electron transfer carriers. Superfamily: Iron-Sulfur Protein (ISP) Superfamily. 2 transport systems.

5.B.4.1.1  The plant photosystem I (PSI) supercomplex at 3.4 Å resolution (Amunts et al., 2007). It contains 4 light harvesting chlorophyll a/b binding proteins as well as 13 additional constituents. One helix (TMS) proteins, OHP1 (O81208) amd OHP2 (Q9FEC1) play an essential role in the assembly or stabilization of photosynthetic pigment-protein complexes, especially photosystem reaction centers, in the thylakoid membrane (Beck et al. 2017). PSI consists of two complexes, a reaction center and light-harvesting complex (LHC), which together form the PSI-LHC supercomplex. The crystal structure of plant PSI has been solved with two distinct crystal forms. The first, crystallized at pH 6.5, exhibited P21 symmetry; the second, crystallized at pH 8.5, exhibited P212121 symmetry. The surfaces involved in binding plastocyanin and ferredoxin were identical in both forms. The crystal structure at 2.6 Å resolution revealed 16 subunits, 45 transmembrane helices, and 232 prosthetic groups, including 143 chlorophyll a, 13 chlorophyll b, 27 beta-carotene, 7 lutein, 2 xanthophyll, 1 zeaxanthin, 20 monogalactosyl diglyceride, 7 phosphatidyl diglyceride, 5 digalactosyl diglyceride, 2 calcium ions, 2 phylloquinone, and 3 iron sulfur clusters (Caspy and Nelson 2018). The model revealed detailed interactions, providing mechanisms for excitation energy transfer and its modulation in one of nature's most efficient photochemical machine. The photoexcitation response of cyanobacterial Photosystem I has been studied following reconstitution in proteoliposomes (Niroomand et al. 2017)
Example: Photosystem I of Arabidopsis thaliana (PsaA-L; Lhca 1-4) PsaA (chlorophyll a apoprotein; 750 aas; 7 TMSs) (P56766) PsaB (chlorophyll a apoprotein; 734 aas; 11-12 TMSs) (P56767) PsaC (iron sulfur center protein) (P62090) PsaD (Reaction Center Subunit II) (Q9SA56) PsaE (Reaction Center Subunit IV) (Q9S714) PsaF (Reaction Center Subunit III) (Q9SUI8) PsaG (Reaction Center Subunit V) (Q9S7N7) PsaH (Reaction Center Subunit VI) (Q9SUI6) PsaI (Reaction Center Subunit VIII) (P56768) PsaJ (Reaction Center Subunit IX) (P56769) PsaK (Reaction Center Subunit X) (Q9SUI5) PsaL (Reaction Center Subunit XI) (Q9SUI4) Lhca1 (225 aas; 1-2 TMSs) (ABD37878) Lhca2 (257 aas; 1-2 TMSs) (Q9SYW8) Lhca3 (273 aas; 1-2 TMSs) (Q43381) Lhca4 (244 aas; 2-4 TMSs) (Q6YWJ7) [The structure of the red algal phycobilisome-PSII-PSI-LHC megacomplex has been determined (You et al. 2023). In oxygenic photosynthetic organisms, light energy is captured by antenna systems and transferred to photosystem II (PSII) and photosystem I (PSI) to drive photosynthesis. The antenna systems of red algae consist of soluble phycobilisomes (PBSs) and transmembrane light-harvesting complexes (LHCs). Excitation energy transfer pathways from PBS to photosystems remain unclear owing to the lack of structural information. You et al. 2023 presented in situ structures of PBS-PSII-PSI-LHC megacomplexes from the red alga Porphyridium purpureum at near-atomic resolution using cryoEM and in situ single-particle analysis, providing interaction details between PBS, PSII and PSI. The structures reveal several unidentified and incomplete proteins and their roles in the assembly of the megacomplex, as well as a huge and sophisticated pigment network, providing a solid structural basis for unravelling the mechanisms of PBS-PSII-PSI-LHC megacomplex assembly, efficient energy transfer from PBS to the two photosystems, and regulation of energy distribution between PSII and PSI (You et al. 2023)., Plants]
Substrates: electron
Proteins: psaA (P56766) - Photosystem I P700 chlorophyll a apoprotein A1 - Arabidopsis thaliana (Mouse-ear cress) - 11 TMS - Plastid / Multi-pass membrane protein; psaB (P56767) - Photosystem I P700 chlorophyll a apoprotein A2 - Arabidopsis thaliana (Mouse-ear cress) - 10 TMS - Plastid / Multi-pass membrane protein; psaI (P56768) - Photosystem I reaction center subunit VIII - Arabidopsis thaliana (Mouse-ear cress) - 1 TMS - Plastid / Single-pass membrane protein; psaJ (P56769) - Photosystem I reaction center subunit IX - Arabidopsis thaliana (Mouse-ear cress) - 1 TMS; psaC (P62090) - Photosystem I iron-sulfur center - Arabidopsis thaliana (Mouse-ear cress) - Plastid / Peripheral membrane protein / Stromal side; LHCA3 (Q43381) - Photosystem I chlorophyll a/b-binding protein 3-1, chloroplastic - Arabidopsis thaliana (Mouse-ear cress) - 3 TMS - Plastid / Multi-pass membrane protein; Q6YWJ7 - Putative chlorophyll a/b-binding protein aka Lhca4 - Oryza sativa subsp. japonica (Rice) - 1 TMS - Plastid / Multi-pass membrane protein; PSAE2 (Q9S714) - Photosystem I reaction center subunit IV B, chloroplastic - Arabidopsis thaliana (Mouse-ear cress) - 1 TMS - Plastid / Peripheral membrane protein; PSAG (Q9S7N7) - Photosystem I reaction center subunit V, chloroplastic - Arabidopsis thaliana (Mouse-ear cress) - 1 TMS; PSAD2 (Q9SA56) - Photosystem I reaction center subunit II-2, chloroplastic - Arabidopsis thaliana (Mouse-ear cress); PSAF (Q9SHE8) - Photosystem I reaction center subunit III, chloroplastic - Arabidopsis thaliana (Mouse-ear cress) - 3 TMS - Plastid / Single-pass membrane protein / Lumenal side; PSAL (Q9SUI4) - Photosystem I reaction center subunit XI, chloroplastic - Arabidopsis thaliana (Mouse-ear cress) - 2 TMS - Plastid / Multi-pass membrane protein; PSAK (Q9SUI5) - Photosystem I reaction center subunit psaK, chloroplastic - Arabidopsis thaliana (Mouse-ear cress) - 2 TMS - Plastid / Multi-pass membrane protein; PSAH2 (Q9SUI6) - Photosystem I reaction center subunit VI-2, chloroplastic - Arabidopsis thaliana (Mouse-ear cress) - 1 TMS; LHCA2 (Q9SYW8) - Photosystem I chlorophyll a/b-binding protein 2, chloroplastic - Arabidopsis thaliana (Mouse-ear cress) - 1 TMS - Plastid / Multi-pass membrane protein
Structures: 1YO9, 2o01, 2wsc, 3lw5, 4xk8, 4y28, 5L8R
PMIDs: 10574454, 11181728, 11130712, 14593172, 19376835, 10617197, 10900198, 18431481, 8580968, 12766230, 10617198, 11130713, 8115553, 15685292, 16381971
Pfam: PF00223, PF00037, PF02531, PF02427, PF02507, PF01241, PF03244, PF00796, PF01701, PF02605

5.B.4.1.2  Photosystem I reaction center from a chlorophyll d-containing cyanobacterium, Acaryochloris marina (Xu et al. 2021). Photosystem I (PSI) is a large protein supercomplex that catalyzes the light-dependent oxidation of plastocyanin (or cytochrome c6 ) and the reduction of ferredoxin. This catalytic reaction is realized by a transmembrane electron transfer chain consisting of a primary electron donor (a special chlorophyll (Chl) pair) and electron acceptors A0 , A1 , and three Fe4 S4 clusters, FX , FA , and FB. Xu et al. 2021 reported the PSI structure from a Chl d-dominated cyanobacterium Acaryochloris marina at 3.3 Å resolution obtained by single-particle cryo-electron microscopy. The A. marina PSI exists as a trimer with three identical monomers. The structure reveals a unique composition of electron transfer chain proteins in which the primary electron acceptor, A0, is composed of two pheophytins a rather than Chl a found in other well-known PSI structures. A novel subunit Psa27 is observed in the A. marina PSI structure. In addition, 77 Chls, 13 alpha-carotenes, two phylloquinones, three Fe-S clusters, two phosphatidyl glycerols, and one monogalactosyl-diglyceride were identified in each PSI monomer. This provides a structural basis for deciphering the mechanism of photosynthesis in a PSI complex with Chl d as the dominating pigment, absorbing far-red light (Xu et al. 2021).
Example: PsaA, 753 aas and 11 TMSs, B0C474 PsaB, 736 aas and 11 TMSs, B0C475 PsaC, 81 aas and probably 0 TMSs, B0CB42 PsaD, 139 aas and 0 TMSs, B0C8F1 PsaE, 89 aas and 0 TMSs, B0C5D5 PsaF, 167 aas and 3 TMSs in a 1 + 2 TMS arrangement, B0C7S7 PsaJ, 51 aas and 1 TMS, B0C7S6 PsaK, 86 aas and 1 TMS, B0CA71 PsaL, 153 aas and 2 C-terminal TMSs PsaM, 31 aas and 1 TMS [PSI of Acaryochloris marina]
Proteins: psaA (B0C474) - Photosystem I P700 chlorophyll a apoprotein A1 - Acaryochloris marina (strain MBIC 11017) - 11 TMS - Cellular thylakoid membrane / Multi-pass membrane protein; B0C475 - Photosystem I P700 chlorophyll a apoprotein A2 - Acaryochloris marina (strain MBIC 11017) - 10 TMS; psaC (B0CB42) - Photosystem I iron-sulfur center - Acaryochloris marina (strain MBIC 11017) - Cellular thylakoid membrane / Peripheral membrane protein / Cytoplasmic side; B0C8F1 - Photosystem I 16 kDa polypeptide - Acaryochloris marina (strain MBIC 11017); B0C5D5 - Photosystem I reaction center subunit IV - Acaryochloris marina (strain MBIC 11017); B0C7S7 - PSI-F - Acaryochloris marina (strain MBIC 11017) - 3 TMS; psaJ (B0C7S6) - Photosystem I reaction center subunit IX - Acaryochloris marina (strain MBIC 11017) - 1 TMS; B0CA71 - Photosystem I reaction center subunit PsaK - Acaryochloris marina (strain MBIC 11017) - 2 TMS - Cellular thylakoid membrane / Multi-pass membrane protein; B0C7S4 - PSI subunit V - Acaryochloris marina (strain MBIC 11017) - 2 TMS; B0C4H4 - Photosystem I reaction center subunit XII - Acaryochloris marina (strain MBIC 11017) - 1 TMS